Pathway figure: Salicylic acid biosynthesis and signaling pathway
Paper: Signaling Crosstalk between Salicylic Acid and Ethylene/Jasmonate in Plant Defense: Do We Understand What They Are Whispering?. Ning Li, et al. Int J Mol Sci. 2019 Feb;20(3):671. PMC6387439, F1

Caption: Salicylic acid biosynthesis and signaling pathway. (A) Proposed model for salicylic acid (SA) biosynthesis in Arabidopsis. Upper panel: the isochorismate pathway revealed by genetic studies. Lower panel: the phenylpropanoid pathway revealed by biochemical studies. (B) A simplified model for the SA signaling pathway according to Ding et al. [] and Mou et al. []. In cells with low SA levels, NPR1 forms oligomer and remains in the cytosol, NPR3 and NPR4 bind residual NPR1 in the nucleus to prevent NPR1 function. In cell with high SA levels, NPR1 becomes monomeric and enters the nucleus, where SA binds to NPR3 and NPR4 to block their transcriptional repression activity. NPR1 interacts with TGAs in SA-responsive promoters, leading to the activation of defense responses. Abbreviations: BA2H, benzoic acid 2-hydroxylase; ICS, isochorismate synthase; IPL, isochorismate pyruvate lyase; NPR, non-expresser of pathogenesis-related genes; PAL, phenylalanine ammonia lyase; SA, salicylic acid; TGA, TGACG-binding factor.
